Reaction catalysed:
- formate + A + H(+) = AH2 + CO2
Rhea reactions: formate + A + H(+) = AH2 + CO2 (RHEA:27290)
Cofactors recorded on its proteins: [4Fe-4S] cluster (1), Mo-bis(molybdopterin guanine dinucleotide) (1)

Swiss-Prot proteins (1 in 1 organisms):
- Escherichia coli (strain K12): fdhF (P07658)

This is EC 1.17.98.4, formate dehydrogenase (acceptor).
Other names: formate dehydrogenase H; formate dehydrogenase O
Class: Oxidoreductases (EC 1.-.-.-) > Acting on CH or CH2 groups (EC 1.17.-.-) > With other, known, acceptors (EC 1.17.98.-)
Comments:
- Formate dehydrogenase H is a cytoplasmic enzyme that oxidizes formate without oxygen transfer, transferring electrons to a hydrogenase.
- The two enzymes form the formate-hydrogen lyase complex.
- The enzyme contains a selenocysteine residue.
- Formerly EC 1.1.99.33 and EC 1.17.99.7.
